MNXR102219: Transport of L-Ornithine into the cell in exchange for L-Leucine by b0,+AT transporter at the apical surfaces of the membranes of small intestine and renal cells.

Reaction: L-leucine (MNXM1106761) [side 1] + L-ornithine (MNXM741175) [side 2] = L-leucine (MNXM1106761) [side 2] + L-ornithine (MNXM741175) [side 1]
Mass and charge balanced. Transport between compartments.

The same reaction in each source database:
- BiGG ORNLEUrBATtc (Transport of L-Ornithine into the cell in exchange for L-Leucine by b0,+AT transporter at the apical surfaces of the membranes of small intestine and renal cells.): Ornithine [cytosol] + L-Leucine [extracellular] = L-Leucine [cytosol] + Ornithine [extracellular]
- VMH ORNLEUrBATtc: L-leucine [cytosol] + Ornithine [extracellular] => Ornithine [cytosol] + L-leucine [extracellular]
